Catalytic asymmetric synthesis of CF3-substituted tertiary propargylic alcohols via direct aldol reaction of Alpha-N3 amide
Catalytic asymmetric synthesis of CF3-substituted tertiary propargylic alcohols via direct aldol reaction of α-N3 amide †Electronic supplementary information (ESI) available. CCDC 1498994–1498996. For ESI and crystallographic data in CIF or other electronic format see DOI: 10.1039/c7sc00330g Click here for additional data file.Click here for additional data file.  . Hidetoshi Noda, et al. Chem Sci. 2017 Apr 1;8(4):3260-3269. PMC5424470, S2

. Proposed reaction pathway supported by mechanistic studies.
